PRMT6
Mus musculus, iPTMnet

Note: the organism is that of the substrates

Substrates (methylation sites) (1):
- Crtc2 (CREB regulated transcription coactivator 2): R120 (UniProt); R123 (UniProt); R161 (UniProt); R168 (UniProt); R51 (UniProt); R99 (UniProt); PMID 24570487, 24129315
